Text mining of the figure suggests these Homo sapiens genes: ASB9, MAPK1, MAPK3, GC

Caption: Proposed mechanism of action of ASB9 in GCs on PAR1-induced cell proliferation. PAR1, which couples to G proteins, activates different intracellular signaling pathways, including the MAPK3/1 pathway, leading to cell proliferation. Following induction by LH/hCG, ASB9 binds to and inhibits PAR1, likely through the ubiquitin proteasome pathway of protein degradation, resulting in the inhibition of the PAR1-activated MAPK pathway and the reduction/blockade of granulosa cell proliferation. Granulosa cells expressing ASB9 after LH induction stop proliferating and instead move toward differentiation, which was also evidenced by a decrease in CCND2 expression. Additionally, we suspect that ASB9 may contribute to cell death by upregulating the expression of proapoptotic markers, as evidenced by the data demonstrating increased BAX expression. Thrombin stimulation of PAR1 leads to the activation of different signaling pathways, such as the MAPK3/1, AKT, and P38 pathways. In granulosa cells, thrombin could block the negative action of ASB9, enabling increased proliferation/survival of granulosa cells through PAR1 and MAPK3/1 activation. PAR-1, protease-activated receptor-1; MAPK3/1, mitogen-activated protein kinase 3/1 (ERK1/2); JNK, c-Jun N-terminal kinase; JAK, Janus-activated kinase; STAT, signal transducer and activator of transcription; AKT, protein kinase B; P38, p38 mitogen-activated protein kinase; GC, granulosa cells
Paper: The Negative Role of Ankyrin-Repeat and SOCS-Box Protein 9 in PAR1 Expression and the MAPK Signaling Pathway in Bovine Granulosa Cells. Daniela Naranjo Gonzalez, et al. Biology (Basel). 2025 Oct;14(10). PMC12561142, F7
Pathway figure: Action of ASB9 in GCs on PAR1-induced cell proliferation
